Urdamycinone F (cpd09163) in ModelSEED biochemistry

formula C25H28O11, charge 0, mass 504.0; SMILES C[C@H]1O[C@@H](c2ccc3c(c2O)C(=O)C2=C(C3=O)[C@@]3(O)C(=O)C[C@](C)(O)C[C@@]3(O)C[C@H]2O)C[C@@H](O)[C@@H]1O; InChIKey AAMCJNYIOAHDFN-BCCCWXECSA-N

KEGG C12410

Formed in:
- Urdamycinone B => Urdamycinone F (rxn04498)
Consumed in:
- Urdamycinone F + dTDP-beta-D-olivose + 2 dTDP-beta-L-rhodinose <=> 3 H+ + 3 dTDP + Urdamycin F (rxn04499)
- Urdamycinone F => H2O + Aquayamycin (rxn04500)
- dTDP-D-olivose + Urdamycinone F + 2 dTDP-beta-L-rhodinose <=> 3 H+ + 3 dTDP + Urdamycin F (rxn15635)